Reaction catalysed:
- a monosubstituted aliphatic (S)-hydroxynitrile = an aldehyde + hydrogen cyanide
- a disubstituted aliphatic (S)-hydroxynitrile = a ketone + hydrogen cyanide
- an aromatic (S)-hydroxynitrile = an aromatic aldehyde + hydrogen cyanide
Rhea reactions: an aromatic (S)-hydroxynitrile = an aromatic aldehyde + hydrogen cyanide (RHEA:54660); a monosubstituted aliphatic (S)-hydroxynitrile = an aldehyde + hydrogen cyanide (RHEA:56588); a disubstituted aliphatic (S)-hydroxynitrile = a ketone + hydrogen cyanide (RHEA:56592)

Swiss-Prot proteins (2 in 2 organisms):
- Hevea brasiliensis (Para rubber tree) (Siphonia brasiliensis): HNL (P52704)
- Manihot esculenta (Cassava) (Jatropha manihot): HNL (P52705)

This is EC 4.1.2.47, (S)-hydroxynitrile lyase.
Other names: (S)-cyanohydrin producing hydroxynitrile lyase; (S)-oxynitrilase; hydroxynitrile lyase; oxynitrilase
Class: Lyases (EC 4.-.-.-) > Carbon-carbon lyases (EC 4.1.-.-) > Aldehyde-lyases (EC 4.1.2.-)
Comments:
- Hydroxynitrile lyases catalyzes the the cleavage of hydroxynitriles into cyanide and the corresponding aldehyde or ketone.
- In nature the liberation of cyanide serves as a defense mechanism against herbivores and microbial attack in plants.
- In vitro the enzymes from Manihot esculenta and Hevea brasiliensis accept a broad range of aliphatic and aromatic carbonyl compounds as substrates and catalyze the formation of (S)-hydroxynitriles.
- Formerly EC 4.1.2.37 and EC 4.1.2.39.
